Fatty acid oxidation in Homo sapiens (part 4 of 8)
Subsystem of Swainston2016 - Reconstruction of human metabolic network (Recon 2.2) (BioModels MODEL1603150001), a genome-scale metabolic model of Homo sapiens. It holds 809 reactions and 87 genes.

325. Beta oxidation of long chain fatty acid (FAOXC2252053m), EC 4.2.1.74
   dioxygen + water + coenzyme A(4-) + NAD(1-) + docosa-4,7,10,13,16-pentaenoyl coenzyme A -> proton + NADH(2-) + acetyl-CoA(4-) + hydrogen peroxide + (5Z,8Z,11Z,14Z,17Z)-icosapentaenoyl-CoA(4-)  (mitochondrion)
   Genes: ACADM or ACADS
   Note: _1 round beta ox - c22:5,n-3 -> c20:5, n-3 - final '3' in abbreviation indicates omega3 FA 4 step FAO lumped for 2 rounds also includes EC 1.1.1.35, 1.1.1.211, 1.3.3.6, 4.2.1.17, 4.2.1.74 NJ

326. fatty acid beta oxidation(C22:5-->C22:6)m (FAOXC225C226m)
   FAD + docosa-4,7,10,13,16-pentaenoyl coenzyme A -> FADH2(2-) + 2,4,7,10,13,16-docosahexenoylcoa  (mitochondrion)
   Genes: ACADVL
   Note: acyl coA dehydrogenase

327. fatty acid beta oxidation(C22:6-->C22:5)m (FAOXC226C225m)
   proton + NADPH(4-) + 2,4,7,10,13,16-docosahexenoylcoa -> NADP(3-) + 3,7,10,13,16-docosapentenoylcoa  (mitochondrion)
   Genes: DECR1
   Evidence: PMID 7818482
   Note: 2,4-dienoyl coA reductase

328. isomerization(C22:5)m (FAOXC225m)
   3,7,10,13,16-docosapentenoylcoa -> 2,7,10,13,16-docosapentenoylcoa  (mitochondrion)
   Genes: ECI1
   Note: cis-delta3->trans-delta2 isomerase

329. fatty acid beta oxidation(C22:5-->C20:4)m (FAOXC225C204m)
   water + coenzyme A(4-) + NAD(1-) + 2,7,10,13,16-docosapentenoylcoa -> proton + NADH(2-) + acetyl-CoA(4-) + 5,8,11,14-eicosatetraenoylcoa  (mitochondrion)
   Genes: HADHA and HADHB
   Evidence: PMID 20195903, 20490924

330. fatty acid beta oxidation(C20:4-->C18:4)m (FAOXC204C184m)
   water + coenzyme A(4-) + NAD(1-) + FAD + 5,8,11,14-eicosatetraenoylcoa -> proton + NADH(2-) + acetyl-CoA(4-) + FADH2(2-) + 3,6,9,12-octadecatetraenoylcoa  (mitochondrion)
   Genes: HADHA and HADHB and ACADVL
   Evidence: PMID 20195903, 20490924

331. isomerization of (C18:4)m (FAOXC184m)
   3,6,9,12-octadecatetraenoylcoa -> 2,6,9,12-octadecatetraenoylcoa  (mitochondrion)
   Genes: ECI1
   Note: cis-delta3->trans-delta2 isomerase

332. fatty acid beta oxidation (C18:4-->C16:3)m (FAOXC184C163m)
   water + coenzyme A(4-) + NAD(1-) + 2,6,9,12-octadecatetraenoylcoa -> proton + NADH(2-) + acetyl-CoA(4-) + 4,7,10-hexadecatrienoylcoa  (mitochondrion)
   Genes: HADHA and HADHB
   Evidence: PMID 20195903, 20490924
   Note: beta oxidation

333. carnitine O-palmitoyltransferase (DLNLCGCPT1), EC 2.3.1.21
   (R)-carnitine + all-cis-icosa-8,11,14-trienoyl-CoA -> coenzyme A(4-) + dihomo-gamma-linolenyl carnitine  (cytoplasm)
   Genes: CPT1C or CPT1A or CPT1B

334. transport into the mitochondria (carnitine) (DLNLCGCRNt)
   dihomo-gamma-linolenyl carnitine [cytoplasm] -> dihomo-gamma-linolenyl carnitine [mitochondrion]
   Genes: SLC25A20

335. carnitine transferase (DLNLCGCPT2)
   coenzyme A(4-) + dihomo-gamma-linolenyl carnitine -> (R)-carnitine + all-cis-icosa-8,11,14-trienoyl-CoA  (mitochondrion)
   Genes: CPT2

336. Beta oxidation of fatty acid (FAOXC2031836m), EC 4.2.1.74
   water + coenzyme A(4-) + NAD(1-) + FAD + all-cis-icosa-8,11,14-trienoyl-CoA -> proton + NADH(2-) + acetyl-CoA(4-) + FADH2(2-) + gamma-linolenoyl-CoA(4-)  (mitochondrion)
   Genes: (ACAD9 and HADHA and HADHB) or (ACAD11 and HADHA and HADHB) or (HADHA and HADHB and ACADL) or (HADHA and HADHB and ACADVL)
   Note: c20:3 -> c18:3 4 step FAO lumped also includes EC 1.1.1.35, 1.1.1.211, 1.3.3.6, 4.2.1.17, 4.2.1.74 NJ

337. carnitine O-palmitoyltransferase (EICOSTETCPT1), EC 2.3.1.21
   (R)-carnitine + (8Z,11Z,14Z,17Z)-icosatetraenoyl-CoA(4-) -> coenzyme A(4-) + Eicosatetranoyl carnitine  (cytoplasm)
   Genes: CPT1C or CPT1A or CPT1B

338. transport into the mitochondria (carnitine) (EICOSTETCRNt)
   Eicosatetranoyl carnitine [cytoplasm] -> Eicosatetranoyl carnitine [mitochondrion]
   Genes: SLC25A20

339. carnitine transferase (EICOSTETCPT2)
   coenzyme A(4-) + Eicosatetranoyl carnitine -> (R)-carnitine + (8Z,11Z,14Z,17Z)-icosatetraenoyl-CoA(4-)  (mitochondrion)
   Genes: CPT2

340. carnitine O-palmitoyltransferase (ELAIDCPT1), EC 2.3.1.21
   (R)-carnitine + trans-2-octadecenoyl-CoA -> coenzyme A(4-) + (9E)-octadec-9-enoylcarnitine  (cytoplasm)
   Genes: CPT1C or CPT1A or CPT1B

341. transport into the mitochondria (carnitine) (ELAIDCRNt)
   (9E)-octadec-9-enoylcarnitine [cytoplasm] -> (9E)-octadec-9-enoylcarnitine [mitochondrion]
   Genes: SLC25A20

342. transport of Octadecenoyl-CoA into mitochondrial matrix (C181CPT2)
   coenzyme A(4-) + (9E)-octadec-9-enoylcarnitine -> (R)-carnitine + oleoyl-CoA(4-)  (mitochondrion)
   Genes: CPT2
   Evidence: PMID 1528846, 1988962

343. fatty acid beta oxidation(C18:1-->C18:1OH)m (FAOXC181C181OHm)
   water + FAD + oleoyl-CoA(4-) -> FADH2(2-) + 3-hydroxyoctadecenoylcoa  (mitochondrion)
   Genes: HADHA and ACADVL
   Evidence: PMID 9510849

344. transport of 3-hydroxyoctadecenoylcoa from mitochondria into the cytosol (HOCTDACBP)
   3-hydroxyoctadecenoylcoa [mitochondrion] <-> 3-hydroxyoctadecenoylcoa [cytoplasm]
   Genes: DBI
   Evidence: PMID 11859412, 16908521, 20511713, 8001684
   Note: acyl coA binding protein is localized in cytosol, nucelus, golgi, E.R., mitochondrial inter memebrane space. In mitochondria its released when the integrity of the organelle is compromised. It has wide role in lipid metabolism, also acts as a coA transporter between different cellular compartments. can transport accumulated acyl coAs from cutosol into mitochondria for beta oxidation or into cytosol for either transport into other compartemnts or for elliciting signalling cascades.

345. carnitine transferase (ELAIDCPT2)
   coenzyme A(4-) + (9E)-octadec-9-enoylcarnitine -> (R)-carnitine + trans-2-octadecenoyl-CoA  (mitochondrion)
   Genes: CPT2

346. Beta oxidation  fatty acid (FAOXC1811601m), EC 4.2.1.74
   5 water + 5 coenzyme A(4-) + 5 NAD(1-) + 4 FAD + trans-2-octadecenoyl-CoA -> 5 proton + 5 NADH(2-) + 5 acetyl-CoA(4-) + 4 FADH2(2-) + octanoyl-CoA(4-)  (mitochondrion)
   Genes: ACADM or ACADS
   Note: _5 rounds of beta ox, 1 loss of degree of unsat -> 4 fad oxidized c18:1 -> c8:0 4 step FAO lumped for 2 rounds also includes EC 1.1.1.35, 1.1.1.211, 1.3.3.6, 4.2.1.17, 4.2.1.74 NJ

347. carnitine O-palmitoyltransferase (HEXCCPT1), EC 2.3.1.21
   (R)-carnitine + hexacosanoyl-CoA(4-) -> coenzyme A(4-) + hexacosanoyl carnitine  (cytoplasm)
   Genes: CPT1C or CPT1A or CPT1B

348. transport into the mitochondria (carnitine) (HEXCCRNt)
   hexacosanoyl carnitine [cytoplasm] -> hexacosanoyl carnitine [mitochondrion]
   Genes: SLC25A20

349. carnitine transferase (HEXCCPT2)
   coenzyme A(4-) + hexacosanoyl carnitine -> (R)-carnitine + hexacosanoyl-CoA(4-)  (mitochondrion)
   Genes: CPT2

350. carnitine fatty-acyl transferase (HPDCACRNCPT1), EC 2.3.1.21
   (R)-carnitine + heptadecanoyl coa -> coenzyme A(4-) + heptadecanoyl carnitine  (cytoplasm)
   Genes: CPT1C or CPT1A or CPT1B
   Evidence: PMID 1988962

351. heptadecanoate transport into the mitochondria (HPDCACRNt)
   heptadecanoyl carnitine [cytoplasm] -> heptadecanoyl carnitine [mitochondrion]
   Genes: SLC25A20
   Evidence: PMID 14598172

352. heptadecanoate transport into the mitochondria (HPDCACRNCPT2)
   coenzyme A(4-) + heptadecanoyl carnitine -> (R)-carnitine + heptadecanoyl coa  (mitochondrion)
   Genes: CPT2
   Evidence: PMID 11274214, 1528846, 1988962

353. carnitine O-palmitoyltransferase (LNELDCCPT1), EC 2.3.1.21
   (R)-carnitine + linoelaidyl coenzyme A -> coenzyme A(4-) + O-linoelaidylcarnitine  (cytoplasm)
   Genes: CPT1C or CPT1A or CPT1B

354. transport into the mitochondria (carnitine) (LNELDCCRNt)
   O-linoelaidylcarnitine [cytoplasm] -> O-linoelaidylcarnitine [mitochondrion]
   Genes: SLC25A20

355. carnitine transferase (LNELDCCPT2)
   coenzyme A(4-) + O-linoelaidylcarnitine -> (R)-carnitine + linoelaidyl coenzyme A  (mitochondrion)
   Genes: CPT2

356. fatty acid beta oxidation trans(C18:2-->C16:2)m (FAOXTC182TC162m)
   water + coenzyme A(4-) + NAD(1-) + FAD + linoelaidyl coenzyme A -> proton + NADH(2-) + acetyl-CoA(4-) + FADH2(2-) + trans7,10-hexadecadienoylcoa  (mitochondrion)
   Genes: HADHA and HADHB and ACADVL
   Evidence: PMID 20195903, 20490924
   Note: mitochondrial beta oxidation

357. fatty acid beta oxidation(C16:2-->C16:2OH)m (FAOXC162C162OHm)
   water + FAD + trans7,10-hexadecadienoylcoa -> FADH2(2-) + 3-hydroxy trans7,10-hexadecadienoylcoa  (mitochondrion)
   Genes: HADHA and ACADVL
   Evidence: PMID 21281499

358. transport of 3-hydroxy trans7,10-hexadecadienoylcoa from mitochondria into cytosol (C162ACBP)
   3-hydroxy trans7,10-hexadecadienoylcoa [mitochondrion] <-> 3-hydroxy trans7,10-hexadecadienoylcoa [cytoplasm]
   Genes: DBI
   Evidence: PMID 11859412, 16908521, 20511713, 8001684
   Note: acyl coA binding protein is localized in cytosol, nucelus, golgi, E.R., mitochondrial inter memebrane space. In mitochondria its released when the integrity of the organelle is compromised. It has wide role in lipid metabolism, also acts as a coA transporter between different cellular compartments. can transport accumulated acyl coAs from cutosol into mitochondria for beta oxidation or into cytosol for either transport into other compartemnts or for elliciting signalling cascades.

359. fatty acid beta oxidation trans(C16:2-->C14:2)m (FAOXTC162TC142m)
   water + coenzyme A(4-) + NAD(1-) + FAD + trans7,10-hexadecadienoylcoa -> proton + NADH(2-) + acetyl-CoA(4-) + FADH2(2-) + (3E,5Z)-tetradecadienoyl-CoA(4-)  (mitochondrion)
   Genes: HADHA and HADHB and ACADVL
   Evidence: PMID 20195903, 20490924
   Note: mitochondrial beta oxidation

360. carnitine O-palmitoyltransferase (LNLCCPT1), EC 2.3.1.21
   (R)-carnitine + linoleoyl-CoA -> coenzyme A(4-) + O-linoleoylcarnitine  (cytoplasm)
   Genes: CPT1C or CPT1A or CPT1B

361. transport into the mitochondria (carnitine) (LNLCCRNt)
   O-linoleoylcarnitine [cytoplasm] -> O-linoleoylcarnitine [mitochondrion]

362. carnitine transferase (LNLCCPT2)
   coenzyme A(4-) + O-linoleoylcarnitine -> (R)-carnitine + linoleoyl-CoA  (mitochondrion)
   Genes: CPT2

363. Beta oxidation of fatty acid (FAOXC182806m), EC 4.2.1.74
   5 water + 5 coenzyme A(4-) + 5 NAD(1-) + 3 FAD + linoleoyl-CoA -> 5 proton + 5 NADH(2-) + 5 acetyl-CoA(4-) + 3 FADH2(2-) + octanoyl-CoA(4-)  (mitochondrion)
   Genes: ACADM or ACADS
   Note: c18:2,n-6 -> c8:0 - 5 rounds of beta ox, lose 2 degrees of unsat - only 3 fad oxidized 4 step FAO lumped also includes EC 1.1.1.35, 1.1.1.211, 1.3.3.6, 4.2.1.17, 4.2.1.74 NJ

364. RE1514 (RE1514M), EC 6.2.1.3
   coenzyme A(4-) + ATP(4-) + linoleate <-> AMP(2-) + diphosphate(3-) + linoleoyl-CoA  (mitochondrion)
   Genes: ACSL6 or ACSL5 or ACSL1 or ACSL3 or ACSL4
   Evidence: PMID 10479480, 10675551, 11707336, 9784915
   Note: IT - fixed proton

365. RE2912 (RE2912M), EC 6.2.1.3
   coenzyme A(4-) + ATP(4-) + palmitoleate <-> AMP(2-) + diphosphate(3-) + palmitoleoyl-CoA(4-)  (mitochondrion)
   Genes: ACSL6 or ACSL5 or ACSL1 or ACSL3 or ACSL4
   Evidence: PMID 10479480, 9784915

366. fatty acid beta oxidation(C18:2-->C16:2)m (FAOXC182C162m)
   water + coenzyme A(4-) + NAD(1-) + FAD + linoleoyl-CoA -> proton + NADH(2-) + acetyl-CoA(4-) + FADH2(2-) + 7,10-hexadecadienoylcoa  (mitochondrion)
   Genes: HADHA and HADHB and ACADVL
   Note: "the dehydrogenase action can also be catalyzed by ACAD9 gene(Biochemical and Biophysical Research Communications,Volume 297, Issue 4, 4 October 2002, Pages 1033-1042)."

367. fatty acid beta oxidation(C16:2-->C14:2)m (FAOXC162C142m)
   water + coenzyme A(4-) + NAD(1-) + FAD + 7,10-hexadecadienoylcoa -> proton + NADH(2-) + acetyl-CoA(4-) + FADH2(2-) + (3E,5Z)-tetradecadienoyl-CoA(4-)  (mitochondrion)
   Genes: HADHA and HADHB and ACADVL
   Evidence: PMID 20195903, 20490924

368. fatty acid beta oxidation(C18:2-->C18:2OH)m (FAOXC182C182OHm)
   water + FAD + linoleoyl-CoA -> FADH2(2-) + 3-hydroxyoctadecadienoylcoa  (mitochondrion)
   Genes: HADHA and ACADVL
   Evidence: PMID 9510849

369. transport of 3-hydroxyoctadecadienoyl coa from mitochondria into cytosol (OCTDEC2ACBP)
   3-hydroxyoctadecadienoylcoa [mitochondrion] <-> 3-hydroxyoctadecadienoylcoa [cytoplasm]
   Genes: DBI
   Evidence: PMID 11859412, 16908521, 20511713, 8001684
   Note: acyl coA binding protein is localized in cytosol, nucelus, golgi, E.R., mitochondrial inter memebrane space. In mitochondria its released when the integrity of the organelle is compromised. It has wide role in lipid metabolism, also acts as a coA transporter between different cellular compartments. can transport accumulated acyl coAs from cutosol into mitochondria for beta oxidation or into cytosol for either transport into other compartemnts or for elliciting signalling cascades.

370. carnitine O-palmitoyltransferase (LNLNCACPT1), EC 2.3.1.21
   (R)-carnitine + alpha-linolenoyl-CoA -> coenzyme A(4-) + alpha-linolenyl carnitine  (cytoplasm)
   Genes: CPT1C or CPT1A or CPT1B

371. transport into the mitochondria (carnitine) (LNLNCACRNt)
   alpha-linolenyl carnitine [cytoplasm] -> alpha-linolenyl carnitine [mitochondrion]
   Genes: SLC25A20

372. carnitine transferase (LNLNCACPT2)
   coenzyme A(4-) + alpha-linolenyl carnitine -> (R)-carnitine + alpha-linolenoyl-CoA  (mitochondrion)
   Genes: CPT2

373. fatty acid beta oxidation(C18:3-->C16:3)m (FAOXC183C163m)
   water + coenzyme A(4-) + NAD(1-) + FAD + alpha-linolenoyl-CoA -> proton + NADH(2-) + acetyl-CoA(4-) + FADH2(2-) + 7,10,13-hexadecatrienoylcoa  (mitochondrion)
   Genes: HADHA and HADHB and ACADVL
   Evidence: PMID 20195903, 20490924
   Note: mitochondrial beta oxidation

374. fatty acid beta oxidation(C16:3-->C14:3)m (FAOXC163C143m)
   water + coenzyme A(4-) + NAD(1-) + FAD + 7,10,13-hexadecatrienoylcoa -> proton + NADH(2-) + acetyl-CoA(4-) + FADH2(2-) + 5,8,11-tetradecatrienoylcoa  (mitochondrion)
   Genes: HADHA and HADHB and ACADVL
   Evidence: PMID 20195903, 20490924

375. carnitine O-palmitoyltransferase (LNLNCGCPT1), EC 2.3.1.21
   (R)-carnitine + gamma-linolenoyl-CoA(4-) -> coenzyme A(4-) + gamma-linolenyl carnitine  (cytoplasm)
   Genes: CPT1C or CPT1A or CPT1B

376. transport into the mitochondria (carnitine) (LNLNCGCRNt)
   gamma-linolenyl carnitine [cytoplasm] -> gamma-linolenyl carnitine [mitochondrion]
   Genes: SLC25A20

377. carnitine transferase (LNLNCGCPT2), EC 2.3.1.21
   coenzyme A(4-) + gamma-linolenyl carnitine -> (R)-carnitine + gamma-linolenoyl-CoA(4-)  (mitochondrion)
   Genes: CPT2

378. carnitine fatty-acyl transferase (PTDCACRNCPT1), EC 2.3.1.21
   (R)-carnitine + pentadecanoyl Coenzyme A -> coenzyme A(4-) + pendtadenoyl carnitine  (cytoplasm)
   Genes: CPT1C or CPT1A or CPT1B
   Evidence: PMID 1988962

379. pentadecanoate transport into the mitochondria (PTDCACRNt)
   pendtadenoyl carnitine [cytoplasm] -> pendtadenoyl carnitine [mitochondrion]
   Genes: SLC25A20
   Evidence: PMID 14598172

380. pentadecanoate transport into the mitochondria (PTDCACRNCPT2)
   coenzyme A(4-) + pendtadenoyl carnitine -> (R)-carnitine + pentadecanoyl Coenzyme A  (mitochondrion)
   Genes: CPT2
   Evidence: PMID 11274214, 1528846, 1988962

381. fatty acid beta oxidation(C15-->C13)m (FAOXC15C13m)
   water + coenzyme A(4-) + NAD(1-) + FAD + pentadecanoyl Coenzyme A -> proton + NADH(2-) + acetyl-CoA(4-) + FADH2(2-) + tridecanoylcoa  (mitochondrion)
   Genes: HADHA and HADHB and ACADVL
   Note: mitochondrial beta oxidation of odd chain fatty acids.

382. fatty acid beta oxidation(C13-->C11)m (FAOXC13C11m)
   water + coenzyme A(4-) + NAD(1-) + FAD + tridecanoylcoa -> proton + NADH(2-) + acetyl-CoA(4-) + FADH2(2-) + undecanoylcoa  (mitochondrion)
   Genes: HADHA and HADHB and ACADVL
   Note: mitochondrial beta oxidation of odd chain fatty acids.

383. fatty acid beta oxidation(C11-->C9)m (FAOXC11C9m)
   water + coenzyme A(4-) + NAD(1-) + FAD + undecanoylcoa + 3 proton -> NADH(2-) + acetyl-CoA(4-) + FADH2(2-) + nonanoyl-CoA  (mitochondrion)
   Genes: ECHS1 and HADH and ACAA2 and ACADM
   Note: mitochondrial beta oxidation of odd chain fatty acids.

384. fatty acid beta oxidation(C9-->C7)m (FAOXC9C7m)
   water + coenzyme A(4-) + NAD(1-) + FAD + nonanoyl-CoA -> proton + NADH(2-) + acetyl-CoA(4-) + FADH2(2-) + heptanoyl-CoA  (mitochondrion)
   Genes: ECHS1 and HADH and ACAA2 and ACADM
   Note: mitochondrial beta oxidation of odd chain fatty acids.

385. fatty acid beta oxidation(C7-->C5)m (FAOXC7C5m)
   water + coenzyme A(4-) + NAD(1-) + FAD + heptanoyl-CoA -> proton + NADH(2-) + acetyl-CoA(4-) + FADH2(2-) + pentanoyl-CoA  (mitochondrion)
   Genes: ECHS1 and HADH and ACAA2 and ACADM
   Note: mitochondrial beta oxidation of odd chain fatty acids.

386. fatty acid beta oxidation(C5-->C3)m (FAOXC5C3x)
   water + coenzyme A(4-) + NAD(1-) + FAD + pentanoyl-CoA -> 5 proton + NADH(2-) + acetyl-CoA(4-) + propionyl-CoA(4-) + FADH2(2-)  (mitochondrion)
   Genes: ECHS1 and HADH and ACAA2 and ACADS
   Note: mitochondrial beta oxidation of odd chain fatty acids.

387. carnitine fatty-acyl transferase (RTOTALCRNCPT1), EC 2.3.1.21
   (R)-carnitine + fatty acyl-CoA -> coenzyme A(4-) + O-acyl-L-carnitine + 4 proton  (cytoplasm)
   Genes: CPT1C or CPT1A or CPT1B
   Evidence: PMID 1988962

388. R group transport into the mitochondria (RTOTALCRNt)
   O-acyl-L-carnitine [cytoplasm] -> O-acyl-L-carnitine [mitochondrion]
   Genes: SLC25A20
   Evidence: PMID 14598172

389. R group transport into the mitochondria (RTOTALCRNCPT2)
   coenzyme A(4-) + O-acyl-L-carnitine + 4 proton -> (R)-carnitine + fatty acyl-CoA  (mitochondrion)
   Genes: CPT2
   Evidence: PMID 11274214, 1528846, 1988962

390. carnitine O-palmitoyltransferase (STRDNCCPT1), EC 2.3.1.21
   (R)-carnitine + (6Z,9Z,12Z,15Z)-octadecatetraenoyl-CoA(4-) -> coenzyme A(4-) + stearidonyl carnitine  (cytoplasm)
   Genes: CPT1C or CPT1A or CPT1B

391. transport into the mitochondria (carnitine) (STRDNCCRNt)
   stearidonyl carnitine [cytoplasm] -> stearidonyl carnitine [mitochondrion]
   Genes: SLC25A20

392. carnitine transferase (STRDNCCPT2)
   coenzyme A(4-) + stearidonyl carnitine -> (R)-carnitine + (6Z,9Z,12Z,15Z)-octadecatetraenoyl-CoA(4-)  (mitochondrion)
   Genes: CPT2

393. carnitine O-palmitoyltransferase (TETPENT3CPT1), EC 2.3.1.21
   (R)-carnitine + (6Z,9Z,12Z,15Z,18Z)-tetracosapentaenoyl-CoA -> coenzyme A(4-) + tetracosapentaenoyl carnitine  (cytoplasm)
   Genes: CPT1C or CPT1A or CPT1B

394. transport into the mitochondria (carnitine) (TETPENT3CRNt)
   tetracosapentaenoyl carnitine [cytoplasm] -> tetracosapentaenoyl carnitine [mitochondrion]
   Genes: SLC25A20

395. carnitine transferase (TETPENT3CPT2)
   coenzyme A(4-) + tetracosapentaenoyl carnitine -> (R)-carnitine + (6Z,9Z,12Z,15Z,18Z)-tetracosapentaenoyl-CoA  (mitochondrion)
   Genes: CPT2

396. carnitine O-palmitoyltransferase (TETTET6CPT1), EC 2.3.1.21
   (R)-carnitine + tetracosatetraenoyl coenzyme A -> coenzyme A(4-) + Tetracosatetraenoyl carnitine  (cytoplasm)
   Genes: CPT1C or CPT1A or CPT1B

397. transport into the mitochondria (carnitine) (TETTET6CRNt)
   Tetracosatetraenoyl carnitine [cytoplasm] -> Tetracosatetraenoyl carnitine [mitochondrion]
   Genes: SLC25A20

398. carnitine transferase (TETTET6CPT2)
   coenzyme A(4-) + Tetracosatetraenoyl carnitine -> (R)-carnitine + tetracosatetraenoyl coenzyme A  (mitochondrion)
   Genes: CPT2

399. carnitine O-palmitoyltransferase (TMNDNCCPT1), EC 2.3.1.21
   (R)-carnitine + (5Z,8Z,11Z,14Z,17Z)-icosapentaenoyl-CoA(4-) -> coenzyme A(4-) + Timnodonyl carnitine  (cytoplasm)
   Genes: CPT1C or CPT1A or CPT1B

400. transport into the mitochondria (carnitine) (TMNDNCCRNt)
   Timnodonyl carnitine [cytoplasm] -> Timnodonyl carnitine [mitochondrion]
   Genes: SLC25A20

401. carnitine transferase (TMNDNCCPT2)
   coenzyme A(4-) + Timnodonyl carnitine -> (R)-carnitine + (5Z,8Z,11Z,14Z,17Z)-icosapentaenoyl-CoA(4-)  (mitochondrion)
   Genes: CPT2

402. carnitine acyltransferase I (TTDCPT1), EC 2.3.1.21
   (R)-carnitine + myristoyl-CoA(4-) -> coenzyme A(4-) + O-tetradecanoyl-L-carnitine  (cytoplasm)
   Genes: CPT1C or CPT1A or CPT1B

403. transport of myristoyl carnitine into extra cellular space (TDCRNe)
   O-tetradecanoyl-L-carnitine [cytoplasm] -> O-tetradecanoyl-L-carnitine [extracellular space]
   Note: elevated in VLCAD

404. production of propionylcarnitine (C30CPT1)
   propionyl-CoA(4-) + (R)-carnitine -> coenzyme A(4-) + O-propanoylcarnitine  (cytoplasm)
   Genes: CPT1C or CPT1A or CPT1B
   Evidence: PMID 20056909

405. transport into the mitochondria from cytosol (carnitine) (PCRNtm)
   O-propanoylcarnitine [cytoplasm] -> O-propanoylcarnitine [mitochondrion]
   Genes: SLC25A20
   Evidence: PMID 7654220

406. carnitine acyltransferase II (TTDCPT2)
   coenzyme A(4-) + O-tetradecanoyl-L-carnitine -> (R)-carnitine + myristoyl-CoA(4-)  (mitochondrion)
   Genes: CPT2

407. EC:1.3.3.6 (r1449)
   coenzyme Q10 + myristoyl-CoA(4-) -> ubiquinol-10 + trans-tetradec-2-enoyl-CoA(4-)  (mitochondrion)
   Genes: ACOX1 or ACOX3
   Evidence: PMID 17603022, 1774065, 3597357, 6240978, 7876265

408. trans-Tetradec-2-enoyl-CoA reductase Fatty acid elongation in mitochondria EC:1.3.1.38 (r0652)
   proton + NADPH(4-) + trans-tetradec-2-enoyl-CoA(4-) -> NADP(3-) + myristoyl-CoA(4-)  (mitochondrion)
   Genes: MECR
   Evidence: PMID 12654921

409. fatty acid beta oxidation(C14-->C14OH)m (FAOXC14C14OHm)
   water + FAD + myristoyl-CoA(4-) -> FADH2(2-) + (S)-3-hydroxytetradecanoyl-CoA(4-)  (mitochondrion)
   Genes: HADHA and ACADVL
   Evidence: PMID 11427448

410. (S)-3-Hydroxytetradecanoyl-CoA:NAD+ oxidoreductase Fatty acid elongation in mitochondria / Fatty acid metabolism EC:1.1.1.35 EC:1.1.1.211 (r0718)
   NAD(1-) + (S)-3-hydroxytetradecanoyl-CoA(4-) -> proton + NADH(2-) + 3-oxotetradecanoyl-CoA  (mitochondrion)
   Genes: HADH or (HADHA and HADHB)
   Evidence: PMID 10231530, 10329704, 1550553, 1651711, 7150615, 8188243, 8687463, 9553139

411. Lauroyl-CoA:acetyl-CoA C-acyltransferase Fatty acid elongation in mitochondria / Fatty acid metabolism EC:2.3.1.16 (r0639)
   coenzyme A(4-) + 3-oxotetradecanoyl-CoA -> acetyl-CoA(4-) + lauroyl-CoA(4-)  (mitochondrion)
   Genes: (HADHB and ACAA1) or (HADHB and ACAA2)
   Evidence: PMID 1121274, 1679347, 3194209, 6378901, 8241273

412. EC:1.3.3.6 (r1447)
   coenzyme Q10 + lauroyl-CoA(4-) -> ubiquinol-10 + trans-dodec-2-enoyl-CoA(4-)  (mitochondrion)
   Genes: ACOX1 or ACOX3
   Evidence: PMID 17603022, 1774065, 3597357, 6240978, 7876265

413. dodecenoyl-Coenzyme A delta isomerase (DCIm), EC 5.3.3.8
   trans-dodec-2-enoyl-CoA(4-) <-> cis-dodec-3-enoyl-CoA(4-)  (mitochondrion)
   Genes: ECI2 or ECI1
   Evidence: PMID 15351645

414. trans-Dodec-2-enoyl-CoA reductase Fatty acid elongation in mitochondria EC:1.3.1.38 (r0638)
   proton + NADPH(4-) + trans-dodec-2-enoyl-CoA(4-) -> NADP(3-) + lauroyl-CoA(4-)  (mitochondrion)
   Genes: MECR
   Evidence: PMID 12654921

415. fatty acid beta oxidation(C12-->OHC12)m (FAOXC12C12OHm)
   water + FAD + lauroyl-CoA(4-) -> FADH2(2-) + (S)-3-hydroxylauroyl-CoA(4-)  (mitochondrion)
   Genes: ECHS1 and ACADM
   Evidence: PMID 1730577

416. (S)-3-Hydroxydodecanoyl-CoA hydro-lyase Fatty acid elongation in mitochondria / Fatty acid metabolism EC:4.2.1.17 (r0660)
   (S)-3-hydroxylauroyl-CoA(4-) <-> water + trans-dodec-2-enoyl-CoA(4-)  (mitochondrion)
   Genes: (HADHA and HADHB) or ECHS1
   Evidence: PMID 8012501, 8188243

417. transport of (S)-3-Hydroxydodecanoyl-CoA from mitochondria into the cytosol (HDDACBP)
   (S)-3-hydroxylauroyl-CoA(4-) [mitochondrion] <-> (S)-3-hydroxylauroyl-CoA(4-) [cytoplasm]
   Genes: DBI
   Evidence: PMID 11859412, 16908521, 20511713, 8001684
   Note: acyl coA binding protein is localized in cytosol, nucelus, golgi, E.R., mitochondrial inter memebrane space. In mitochondria its released when the integrity of the organelle is compromised. It has wide role in lipid metabolism, also acts as a coA transporter between different cellular compartments. can transport accumulated acyl coAs from cutosol into mitochondria for beta oxidation or into cytosol for either transport into other compartemnts or for elliciting signalling cascades.

418. transport of (S)-3-Hydroxytetradecanoyl-CoA from mitochondria into the cytosol (HTDCACBP)
   (S)-3-hydroxytetradecanoyl-CoA(4-) [mitochondrion] <-> (S)-3-hydroxytetradecanoyl-CoA(4-) [cytoplasm]
   Genes: DBI
   Evidence: PMID 11859412, 16908521, 20511713, 8001684
   Note: acyl coA binding protein is localized in cytosol, nucelus, golgi, E.R., mitochondrial inter memebrane space. In mitochondria its released when the integrity of the organelle is compromised. It has wide role in lipid metabolism, also acts as a coA transporter between different cellular compartments. can transport accumulated acyl coAs from cutosol into mitochondria for beta oxidation or into cytosol for either transport into other compartemnts or for elliciting signalling cascades.

419. (S)-3-Hydroxytetradecanoyl-CoA hydro-lyase Fatty acid elongation in mitochondria / Fatty acid metabolism EC:4.2.1.17 (r0720)
   water + trans-tetradec-2-enoyl-CoA(4-) -> (S)-3-hydroxytetradecanoyl-CoA(4-)  (mitochondrion)
   Genes: ECHS1 and EHHADH and HADHA
   Evidence: PMID 8012501, 8188243

420. carnitine acyltransferase II (C180CPT2), EC 2.3.1.21
   coenzyme A(4-) + stearoylcarnitine -> (R)-carnitine + stearoyl-CoA(4-)  (mitochondrion)
   Genes: CPT2
   Evidence: PMID 1528846, 1988962

421. fatty acid beta oxidation(C18-->C16)m (FAOXC180), EC 1.3.99.3
   water + coenzyme A(4-) + NAD(1-) + FAD + stearoyl-CoA(4-) -> proton + NADH(2-) + acetyl-CoA(4-) + FADH2(2-) + palmitoyl-CoA(4-)  (mitochondrion)
   Genes: ACADL
   Evidence: PMID 2565344, 3035565
   Note: TV Other enzymes: 1.3.3.6, 4.2.1.74, 4.2.1.17, 1.1.1.35, 1.1.1.211

422. Palmitoyl-CoA:oxygen 2-oxidoreductase Fatty acid metabolism EC:1.3.3.6 EC:1.3.99.3 (r0310)
   palmitoyl-CoA(4-) + coenzyme Q10 -> (E)-hexadec-2-enoyl-CoA(4-) + ubiquinol-10  (mitochondrion)
   Genes: ACOX1 or ACOX3 or ACADL or ACADM or ACADVL
   Evidence: PMID 17603022, 1774065, 3597357, 6240978, 7876265

423. trans-Hexadec-2-enoyl-CoA reductase Fatty acid elongation in mitochondria EC:1.3.1.38 (r0309)
   proton + NADPH(4-) + (E)-hexadec-2-enoyl-CoA(4-) -> NADP(3-) + palmitoyl-CoA(4-)  (mitochondrion)
   Genes: MECR
   Evidence: PMID 12654921

424. fatty acid beta oxidation(C16-->C16OH)m (FAOXC16C16OHm)
   water + FAD + palmitoyl-CoA(4-) -> FADH2(2-) + (S)-3-hydroxypalmitoyl-CoA(4-)  (mitochondrion)
   Genes: HADHA and ACADVL
   Evidence: PMID 9510849

425. (S)-3-Hydroxyhexadecanoyl-CoA:NAD+ oxidoreductase Fatty acid elongation in mitochondria / Fatty acid metabolism EC:1.1.1.211 EC:1.1.1.35 (r0714)
   NAD(1-) + (S)-3-hydroxypalmitoyl-CoA(4-) -> proton + NADH(2-) + 3-oxopalmitoyl-CoA(4-)  (mitochondrion)
   Genes: EHHADH and HADH and HADHA
   Evidence: PMID 10231530, 10329704, 1550553, 1651711, 7150615, 8188243, 8687463, 9553139